NFIC (nuclear factor I/C (CCAAT-binding transcription factor))
Signalling relations curated in SPIKE. Organism: Homo sapiens.

Upstream: ATR regulates (effect not stated) NFIC by phosphorylation. QIN [Mu 2007, PMID 17478428]
Downstream: NFIC regulates (effect not stated) SLC2A4 by transcription regulation [Wasserman 1998, PMID 9571041]
Downstream: NFIC regulates (effect not stated) TFAP2A by transcription regulation [Creaser 1996, PMID 8692702]
Downstream: NFIC regulates (effect not stated) CYP17A1 by transcription regulation [Wickenheisser 2004, PMID 14684846]
Downstream: NFIC regulates (effect not stated) PROC by transcription regulation [Ho Sui 2005, PMID 15933209]
Downstream: NFIC regulates (effect not stated) RHO by transcription regulation [Mani 2001, PMID 11333267]
Downstream: NFIC regulates (effect not stated) SRSF2 by transcription regulation [Lenhard 2003, PMID 12760745]
Downstream: NFIC regulates (effect not stated) ACTB by transcription regulation [Wasserman 1998, PMID 9571041]
Downstream: NFIC regulates (effect not stated) COL1A2 by transcription regulation [Lenhard 2003, PMID 12760745]
Interacts with: TPD52L3 (Y2H) [PMID 16189514, 17145710]; TKTL2 (Y2H) [PMID 16189514, 17145710]; ZKSCAN7 (IP) [PMID 16189514]; ZNF763 (Y2H) [PMID 16189514]; LLPH (Y2H) [PMID 16189514, 17145710]; ZCCHC14 (IP) [PMID 16189514]; RFX1 [PMID 12624117]; NFIB (IP) [PMID 9099724, 16189514]